Characterised fungal biosynthetic genes: FR901379 (FunBGCs)

Organism: Coleophoma empetri

Genes, in cluster order
- mcfB (WOZ30801.1): transaminase McfB

References: PMID 36879280